KAT2B
Organism: Homo sapiens

Complexes listed under this subunit:
KAT2B-KIF11-MYSM1 complex: KIF11, MYSM1, KAT2B [CORUM; PMID 17707232]
FOXO3-PCAF complex, oxidative stress stimulated: FOXO3, KAT2B [CORUM, Compleat; PMID 14976264]
KAT2B x2 [PDB; PDB:5fe0, PDB:3gg3, PDB:4nsq, PDB:5lvr, PDB:6j3o, PDB:5fe7, PDB:1cm0, PDB:5fdz]
Chromatin remodeling complex (TACC2, TACC3, PCAF): TACC2, KAT2B, TACC3 [CORUM, Compleat; PMID 14767476]